# CscR regulon

Organism: Bifidobacterium animalis subsp. lactis AD011
Source: RegPrecise 3
Regulator type: Transcription factor
Size: 2 genes in 1 operons
Method: comparative genomics reconstruction; positions are relative to the first gene's start codon

Regulated operons:
- cscB-cscA. Site: GAAGTCAATCGTTTGATGTC at -217 (score 6.3). Genes: cscB (BLA_0818): Sucrose permease, major facilitator superfamily; cscA (BLA_0819): Sucrase (EC 3.2.1.26).

Biological process: Sucrose utilization
Effector: Sucrose
Regulator family: LacI
Regulator locus tag: BLA_0817
Regulog: CscR - Bifidobacteria
